Organism: Mus musculus

Receptors in cell-cell communication lists:
1. Nrxn1 (Neurexin-1): listed by ConnectomeDB2025; PMID 32434929
2. Nrxn2 (Neurexin-2): listed by ConnectomeDB2025; PMID 32434929
3. Nrxn3 (Neurexin-3): listed by ConnectomeDB2025; PMID 32434929

Ligand: Clstn3
Protein name: Calsyntenin-3